Bsg (MGI:MGI:88208)
Organism: Mus musculus
Type: Gene Ontology causal activity model

Other statements:
- Bsg (located in acrosomal membrane (part of sperm)) [direct assay: PMID 19144954]